Bacteriochlorophyll biosynthesis (light-independent) in Heliobacterium modesticaldum (strain ATCC 51547 / Ice1)

Class: Porphyrin-containing compound metabolism

Member: Light-independent protochlorophyllide reductase subunit B, gene bchB (Helmi_12420), UniProt B0TBM8, EC 1.3.7.7
  chlorophyllide a + oxidized 2[4Fe-4S]-[ferredoxin] + 2 ADP + 2 phosphate = protochlorophyllide a + reduced 2[4Fe-4S]-[ferredoxin] + 2 ATP + 2 H2O [RHEA:28202]
  Cofactors: [4Fe-4S] cluster
  Function: Component of the dark-operative protochlorophyllide reductase (DPOR) that uses Mg-ATP and reduced ferredoxin to reduce ring D of protochlorophyllide (Pchlide) to form chlorophyllide a (Chlide). This reaction is light-independent. The NB-protein (BchN-BchB) is the catalytic component of the complex (By similarity).
Member: Light-independent protochlorophyllide reductase iron-sulfur ATP-binding protein, gene bchL (Helmi_12400), UniProt B0TBM6, EC 1.3.7.7
  chlorophyllide a + oxidized 2[4Fe-4S]-[ferredoxin] + 2 ADP + 2 phosphate = protochlorophyllide a + reduced 2[4Fe-4S]-[ferredoxin] + 2 ATP + 2 H2O [RHEA:28202]
  Cofactors: [4Fe-4S] cluster
  Evidence for the pathway: by sequence model
Member: Light-independent protochlorophyllide reductase subunit N, gene bchN (Helmi_12410), UniProt B0TBM7, EC 1.3.7.7
  chlorophyllide a + oxidized 2[4Fe-4S]-[ferredoxin] + 2 ADP + 2 phosphate = protochlorophyllide a + reduced 2[4Fe-4S]-[ferredoxin] + 2 ATP + 2 H2O [RHEA:28202]
  Cofactors: [4Fe-4S] cluster
  Function: Component of the dark-operative protochlorophyllide reductase (DPOR) that uses Mg-ATP and reduced ferredoxin to reduce ring D of protochlorophyllide (Pchlide) to form chlorophyllide a (Chlide). This reaction is light-independent. The NB-protein (BchN-BchB) is the catalytic component of the complex.
  Evidence for the pathway: by sequence model
